MNXR197809: D-fructose:NADP+ 5-oxidoreductase

Reaction: keto-D-fructose + NADP(+) = H(+) + NADPH + 5-dehydro-D-fructose
Mass and charge balanced.
Compounds:
- keto-D-fructose (MNXM1363863; chebi:48095), C6H12O6, charge 0, SMILES O=C(CO)[C@@H](O)[C@H](O)[C@H](O)CO
- NADP(+) (MNXM5; chebi:58349), C21H25N7O17P3, charge -3, SMILES NC(=O)C1=CC=C[N+]([C@@H]2O[C@H](COP(=O)([O-])OP(=O)([O-])OC[C@H]3O[C@@H](N4C=NC5=C4N=CN=C5N)[C@H](OP(=O)([O-])[O-])[C@@H]3O)[C@@H](O)[C@H]2O)=C1
- H(+) (MNXM1; mnx:PROTON), H, charge 1, SMILES [H+]
- NADPH (MNXM738702; chebi:57783), C21H26N7O17P3, charge -4, SMILES NC(=O)C1=CN([C@@H]2O[C@H](COP(=O)([O-])OP(=O)([O-])OC[C@H]3O[C@@H](N4C=NC5=C4N=CN=C5N)[C@H](OP(=O)([O-])[O-])[C@@H]3O)[C@@H](O)[C@H]2O)C=CC1
- 5-dehydro-D-fructose (MNXM855; chebi:17011), C6H10O6, charge 0, SMILES O=C(CO)[C@@H](O)[C@H](O)C(=O)CO
EC numbers: 1.1.1.124 (fructose 5-dehydrogenase (NADP(+)))

The same reaction in each source database:
- KEGG R00871 (D-fructose:NADP+ 5-oxidoreductase): D-Fructose + NADP+ <=> 5-Dehydro-D-fructose + NADPH + H+
- MetaCyc FRUCTOSE-5-DEHYDROGENASE-NADP+-RXN: keto-D-fructose + NADP+ <=> NADPH + 5-dehydro-D-fructose + H+
